RUNDC3B
Organism: Homo sapiens
Identifier: Q96NL0
Protein name: RUN domain-containing protein 3B

Regulation collected from pathway and interaction resources:
Small molecules without a cited paper, each acts on RUNDC3B: 5291 [CancerDrugsDB]

Intercellular roles and location: intracellular